Organism: Clostridium botulinum (strain Eklund 17B / Type B)

Member: N-acetylmuramic acid 6-phosphate etherase, gene murQ (CLL_A3059), UniProt B2TPW8, EC 4.2.1.126
  N-acetyl-D-muramate 6-phosphate + H2O = N-acetyl-D-glucosamine 6-phosphate + (R)-lactate [RHEA:26410]
  Function: Specifically catalyzes the cleavage of the D-lactyl ether substituent of MurNAc 6-phosphate, producing GlcNAc 6-phosphate and D-lactate.
  Evidence for the pathway: by sequence model

Pathway: N-acetylmuramate degradation (amino-sugar metabolism) in Clostridium botulinum (strain Eklund 17B / Type B).
